Pathway figure: Honokiol induces superoxide production by targeting mitochondrial respiratory chain complex I in Candida albicans
Paper: Honokiol induces superoxide production by targeting mitochondrial respiratory chain complex I in Candida albicans. Lingmei Sun, et al. PLoS One. 2017;12(8):e0184003. PMC5576747, F10

Caption: Honokiol targets on the mitochondrial respiratory electron transport chain C I inducing ROS production (mainly O2·−) and mitochondria dysfunction. ROS induces mtDNA damage, mtΔψ decrease, oxidation of proteins and lipids. The transcriptome indicates that the cellular stress response increases including increased protein import to mitochondria, upregulate the expression of antioxidant enzyme genes, remove oxidized proteins by the ubiquitin-dependent proteasome system. Mitochondrial dysfunction in C. albicans is associated with loss of cell wall integrity. (1) affect the activity of wall synthesis enzymes in plasma membrane; (2) impinge on GPI anchor synthesis; (3)activation of cell wall integrity pathway upon cell wall stress. mtΔψ: mitochondrial membrane potential.
